Organism: Homo sapiens
Source: DisGeNet, disease

Members (8):
1. BLNK, CD79A, CD79B, IGHM, IGLL1, LRRC8A, PIK3R1, TCF3

Category: Agammaglobulinemia, non-Bruton type